# F-type ATPase, prokaryotes and chloroplasts
KEGG module M00157
Class: Pathway modules > Energy metabolism > ATP synthesis

## Reaction steps
1) ADP + Orthophosphate => ATP + H2O. ATP + H2O <=> ADP + Orthophosphate (R00086, EC 3.6.1.15, 3.6.1.5, 3.6.1.8).

## Required orthologs, block by block
1) complex of F-type H+/Na+-transporting ATPase subunit alpha (ATPF1A, atpA, K02111) + F-type H+/Na+-transporting ATPase subunit beta (ATPF1B, atpD, K02112) + F-type H+-transporting ATPase subunit delta (ATPF1D, atpH, K02113) + F-type H+-transporting ATPase subunit epsilon (ATPF1E, atpC, K02114) + F-type H+-transporting ATPase subunit gamma (ATPF1G, atpG, K02115) + F-type H+-transporting ATPase subunit a (ATPF0A, atpB, K02108) + F-type H+-transporting ATPase subunit b (ATPF0B, atpF, K02109) + F-type H+-transporting ATPase subunit c (ATPF0C, atpE, K02110)

## Logical definition
K02111+K02112+K02113+K02114+K02115+K02108+K02109+K02110

## Organisms with the complete set
  9050 genomes: Bacteria 8804, Plants 129, Other 117
  Including Arabidopsis thaliana (thale cress), Escherichia coli K-12 MG1655, Bacillus subtilis subsp. subtilis 168

## Pathways
  Oxidative phosphorylation (map00190)
  Photosynthesis (map00195)
  Metabolic pathways (map01100)

## References
  Fillingame RH. Coupling H+ transport and ATP synthesis in F1F0-ATP synthases: glimpses of interacting parts in a dynamic molecular machine. J Exp Biol 200:217-24 (1997) PMID:9050229
